Organism: Homo sapiens

Receptors in cell-cell communication lists:
1. NRXN1 (Neurexin-1): listed by ConnectomeDB2025; inferred from the human pair; PMID 32706374

Ligand: TAFA3
Protein name: Chemokine-like protein TAFA-3